Fkbp4: innate immunity interactions
Curated in InnateDB. Organism: Mus musculus.

Irf4 interacts with Fkbp4 (physical association). anti bait coimmunoprecipitation, pre-B cell, PMID 10714679